One subsystem of OptFlux repository model iLC915, a genome-scale metabolic model of Komagataella phaffii GS115: 9 reactions and 8 genes.

reaction | equation | compartment | EC | gene rule | PMID
chorismate pyruvate-lyase (4-hydroxybenzoate-forming) | Chorismate_C10H10O6 -> Pyruvate_C3H4O3 + 4-Hydroxybenzoate_C7H6O3 | cytoplasm | - | PAS_chr2-2_0075 or PAS_chr3_0962 | -
Coq2 | 4-Hydroxybenzoate_C7H6O3 + all-trans-Hexaprenyl diphosphate_C30H52O7P2 -> Diphosphate_P2H4O7 + 3-Hexaprenyl-4-hydroxybenzoate_C37H54O3 | mitochondria | - | PAS_chr3_0291 | -
Enzyme not yet characterized | Oxygen_O2 + 3-Hexaprenyl-4-hydroxybenzoate_C37H54O3 -> 3-Hexaprenyl-4,5-dihydroxybenzoate_C37H54O4 | mitochondria | - | - | -
Coq3 | S-Adenosyl-L-methionine_C15H22N6O5S + 3-Hexaprenyl-4,5-dihydroxybenzoate_C37H54O4 -> H+_H + S-Adenosyl-L-homocysteine_C14H20N6O5S + 3-Hexaprenyl-4-hydroxy-5-methoxybenzoate_C38H56O4 | mitochondria | - | PAS_chr3_0169 | -
3-Hexaprenyl-4-hydroxy-5-methoxybenzoate | 3-Hexaprenyl-4-hydroxy-5-methoxybenzoate_C38H56O4 -> CO2_CO2 + 2-Hexaprenyl-6-methoxyphenol_C37H56O2 | mitochondria | - | - | -
Coq5 | Oxygen_O2 + 2-Hexaprenyl-6-methoxyphenol_C37H56O2 -> 2-Hexaprenyl-6-methoxy-1,4-benzoquinone_C37H54O3 + H2O_H2O | mitochondria | - | - | -
ubiquinone/menaquinone biosynthesis methyltransferase | 2-Hexaprenyl-6-methoxy-1,4-benzoquinone_C37H54O3 + S-Adenosyl-L-methionine_C15H22N6O5S -> 2-Hexaprenyl-3-methyl-6-methoxy-1,4-benzoquinone_C38H56O3 + S-Adenosyl-L-homocysteine_C14H20N6O5S | mitochondria | - | (PAS_chr2-1_0615 or PAS_chr2-1_0763) or PAS_chr1-1_0169 | -
Coq7 | 2-Hexaprenyl-3-methyl-6-methoxy-1,4-benzoquinone_C38H56O3 + NADPH_C21H30N7O17P3 + Oxygen_O2 + H+_H -> 2-Hexaprenyl-3-methyl-5-hydroxy-6-methoxy-1,4-benzoquinone_C38H56O4 + NADP+_C21H29N7O17P3 + H2O_H2O | mitochondria | - | PAS_chr1-1_0169 or PAS_chr2-2_0303 | -
S-adenosyl-L-methionine:2-hexaprenyl-3-methyl-5-hydroxy-6-methoxy- | 2-Hexaprenyl-3-methyl-5-hydroxy-6-methoxy-1,4-benzoquinone_C38H56O4 + S-Adenosyl-L-methionine_C15H22N6O5S -> Ubiquinone + S-Adenosyl-L-homocysteine_C14H20N6O5S | mitochondria | - | PAS_chr3_0169 | -

Genes: PAS_chr1-1_0169, PAS_chr2-2_0303, PAS_chr3_0169, PAS_chr2-1_0615, PAS_chr2-1_0763, PAS_chr2-2_0075, PAS_chr3_0962, PAS_chr3_0291

Subsystem: Ubiquinone and other terpenoid-quinone biosynthesis